# Enterochelin
KEGG compound C05821
Also called: Enterobactin; Tri-(2,3-dihydroxy-N-benzoyl-L-serine)-ester; Tri-(N-(2,3-dihydroxybenzoyl)-L-serine)-ester

## Properties
* Formula: C30H27N3O15
* Exact mass: 669.1442
* Mol weight: 669.54
* Sequence: 0 DHBA  1 Ser  (Trimer)
* Type: NRP
* Organism: Escherichia coli
* Gene: 0 entE [UP:P10378]; entB [UP:P0ADI4]; 1 entF [UP:P11454]

## Reactions
* 6 ATP + 3 2,3-Dihydroxybenzoate + 3 L-Serine <=> Enterochelin + 6 AMP + 6 Diphosphate (R07644, EC 6.3.2.14)
* UDP-glucose + Enterochelin <=> UDP + Monoglucosyl-enterobactin (R12469, EC 2.4.1.369)
* Enterochelin + H2O <=> N-(2,3-Dihydroxybenzoyl)-L-serine trimer (R12473, EC 3.1.1.107)

## Pathways
* Biosynthesis of siderophore group nonribosomal peptides (map01053)
* Biosynthesis of phenylpropanoids (map01061)
* Biosynthesis of secondary metabolites (map01110)

## Classification
* Secondary metabolites in pathway maps [br08011.html] > Biosynthetic pathways and modules of secondary metabolites

## Cross-references
* CAS: 28384-96-5
* PubChem: 8116
* ChEBI: 28855
* KNApSAcK: C00000735
* PDB-CCD: EB4[PDBj]
* J-GLOBAL: J17.543I
